MNXR144045: RXN-7067.c

Reaction: UDP (MNXM1102128) + curcumin 4',4''-O-beta-D-digentiobioside (MNXM16931) + H(+) (MNXM1) = UDP-alpha-D-glucose (MNXM1364019) + curcumin 4'-O-beta-D-gentiobiosyl 4''-O-beta-D-glucoside (MNXM8469)
Mass and charge balanced.
Compounds:
- UDP (MNXM1102128; chebi:58223), C9H11N2O12P2, charge -3, SMILES O=C1C=CN([C@@H]2O[C@H](COP(=O)([O-])OP(=O)([O-])[O-])[C@@H](O)[C@H]2O)C(=O)N1
- curcumin 4',4''-O-beta-D-digentiobioside (MNXM16931; metacycM:CPD-6626), C45H60O26, charge 0, SMILES COC1=CC(/C=C/C(=O)/C=C(O)/C=C/C2=CC(OC)=C(O[C@@H]3O[C@H](CO[C@@H]4O[C@H](CO)[C@@H](O)[C@H](O)[C@H]4O)[C@@H](O)[C@H](O)[C@H]3O)C=C2)=CC=C1O[C@@H]1O[C@H](CO[C@@H]2O[C@H](CO)[C@@H](O)[C@H](O)[C@H]2O)[C@@H](O)[C@H](O)[C@H]1O
- H(+) (MNXM1; mnx:PROTON), H, charge 1, SMILES [H+]
- UDP-alpha-D-glucose (MNXM1364019; chebi:58885), C15H22N2O17P2, charge -2, SMILES O=C1C=CN([C@@H]2O[C@H](COP(=O)([O-])OP(=O)([O-])O[C@H]3O[C@H](CO)[C@@H](O)[C@H](O)[C@H]3O)[C@@H](O)[C@H]2O)C(=O)N1
- curcumin 4'-O-beta-D-gentiobiosyl 4''-O-beta-D-glucoside (MNXM8469; metacycM:CPD-6625), C39H50O21, charge 0, SMILES COC1=CC(/C=C/C(=O)/C=C(O)/C=C/C2=CC(OC)=C(O[C@@H]3O[C@H](CO)[C@@H](O)[C@H](O)[C@H]3O)C=C2)=CC=C1O[C@@H]1O[C@H](CO[C@@H]2O[C@H](CO)[C@@H](O)[C@H](O)[C@H]2O)[C@@H](O)[C@H](O)[C@H]1O
EC numbers: 2.4.1; 2.4.1.-

The same reaction in each source database:
- MetaCyc RXN-7067: UDP-alpha-D-glucose + curcumin 4'-O-beta-D-gentiobiosyl 4''-O-beta-D-glucoside => H+ + curcumin 4',4''-O-beta-D-digentiobioside + UDP
- ModelSEED rxn24238 (RXN-7067.c): curcumin 4'-O-beta-D-gentiobiosyl 4''-O-beta-D-glucoside + UDP-GLUCOSE = UDP + curcumin 4',4''-O-beta-D-digentiobioside
- ModelSEED rxn37280 (RXN-7067.c.metaexp.CPD-12575): UDP-glucose + curcumin 4'-O-beta-D-gentiobiosyl 4''-O-beta-D-glucoside = UDP + curcumin 4',4''-O-beta-D-digentiobioside
